Pathway: L-arginine degradation via ADI pathway
Organism: Mycobacterium tuberculosis (strain CDC 1551 / Oshkosh)

Class: Amino-acid degradation

Sub-pathway: carbamoyl phosphate from L-arginine
Step 1 of 2: Arginine deiminase, gene arcA (MT1030), UniProt P9WQ04, EC 3.5.3.6
  L-arginine + H2O = L-citrulline + NH4(+) [RHEA:19597]
  Location: Cytoplasm
